MNXR146000: phenylalanine--tRNA ligase

Reaction: diphosphate + AMP + L-Phenylalanyl-tRNA(Phe) = ATP + L-phenylalanine + a tRNAPhe
Not balanced or not checked.
EC numbers: 6.1.1.20 (phenylalanine--tRNA ligase)

The same reaction in each source database:
- SABIO-RK 409: ATP + L-Phenylalanine + tRNA(Phe) = Diphosphate + AMP + L-Phenylalanyl-tRNA(Phe)
